SynGO synapse annotation of Prkar1a
GO-CAM causal activity model. Organism: Mus musculus.
Rationale: The authors used synaptosomes derived from vGlut-Venus knockin mice to enrich for glutamatergic presynaptic terminals. Mass spectrometry was performed to detect protein content, which identified PKA RI alpha. Although this method favors the detection of presynaptic proteins, postsynaptic or extrasynaptic localization of RI alpha cannot be excluded with this method.. Experimental description: Our S-synaptosome preparation was adapted from two previously published protocols (Hebb & Whittaker, 1958; Huttner et al, 1983). Briefly, forebrains of one or two mice were homogenized in 4 ml of ice-cold homogenization buffer (0.32 M Sucrose, 4 mM HEPES pH 7.4, 1 μM PMSF, 1 μg/ml Aprotinin, 1 μg/ml Leupeptin) using a 5-ml glass-Teflon homogenizer with 12 gentle strokes.

Annotated activities:
1. activity of Prkar1a [PMID 24413018]
   occurs in: synapse (part of glutamatergic synapse (part of forebrain)) [PMID 24413018]

Gene products: Prkar1a